References for The Sprotetonate-type Ionophore (Spirohexanolide) Family (TC 1.D.41)

Jones, B.D., J.J. La Clair, C.E. Moore, A.L. Rheingold, and M.D. Burkart. (2010). Convergent route to the spirohexenolide macrocycle. Org Lett 12: 4516-4519.